choline kinase
Rhea reaction RHEA:12837

Enzyme classification: EC 2.7.1.32, choline kinase
Equation: choline + ATP = phosphocholine + ADP + H(+)
Left side:
- choline: CHEBI:15354; formula C5H14NO, charge 1; SMILES C[N+](C)(C)CCO
- ATP [ATP(4−)]: CHEBI:30616; formula C10H12N5O13P3, charge -4; SMILES Nc1ncnc2c1ncn2[C@@H]1O[C@H](COP(=O)([O-])OP(=O)([O-])OP(=O)([O-])[O-])[C@@H](O)[C@H]1O
Right side:
- phosphocholine [choline phosphate(1−)]: CHEBI:295975; formula C5H13NO4P, charge -1; SMILES C[N+](C)(C)CCOP(=O)([O-])[O-]
- ADP [ADP(3−)]: CHEBI:456216; formula C10H12N5O10P2, charge -3; SMILES Nc1ncnc2c1ncn2[C@@H]1O[C@H](COP(=O)([O-])OP(=O)([O-])[O-])[C@@H](O)[C@H]1O
- H(+) [hydron]: CHEBI:15378; formula H, charge 1; SMILES [H+]
Reaction SMILES (left to right): C[N+](C)(C)CCO.NC1=NC=NC2=C1N=CN2[C@@H]1O[C@H](COP(=O)([O-])OP(=O)([O-])OP(=O)([O-])[O-])[C@@H](O)[C@H]1O>>C[N+](C)(C)CCOP(=O)([O-])[O-].NC1=NC=NC2=C1N=CN2[C@@H]1O[C@H](COP(=O)([O-])OP(=O)([O-])[O-])[C@@H](O)[C@H]1O.[H+]
Status: approved, chemically balanced.
Gene Ontology function: GO:0004103 choline kinase activity
Cross-references: MetaCyc CHOLINE-KINASE-RXN; KEGG R01021

Enzymes curated in Swiss-Prot (16 proteins, 7 organisms):
- Caenorhabditis elegans: ckb-1, Choline kinase B1 (P46558); ckb-2, Choline kinase B2 (P46559; experimental; PMID:12758145); ckb-3, Putative choline kinase B3 (P46560); cka-2, Choline kinase A2 (Q22942; experimental; PMID:12758145, PMID:14960577)
- Homo sapiens (Human): CHKA, Choline kinase alpha (P35790; physiological direction left-to-right; experimental; PMID:17007874, PMID:19915674, PMID:23416529, PMID:34077757, PMID:35202461); CHKB, Choline/ethanolamine kinase (Q9Y259; physiological direction left-to-right; experimental; PMID:19915674, PMID:21665002)
- Saccharomyces cerevisiae (strain ATCC 204508 / S288c) (Baker's yeast): CKI1, Choline kinase (P20485; physiological direction left-to-right; experimental; PMID:10329685, PMID:2536698, PMID:9506987); EKI1, Ethanolamine kinase (Q03764; physiological direction left-to-right; experimental; PMID:10329685)
- Arabidopsis thaliana (Mouse-ear cress): At1g74320, Probable choline kinase 2 (Q8L518); CK1, Probable choline kinase 1 (Q9M9H6); At4g09760, Probable choline kinase 3 (Q9SZ92)
- Mus musculus (Mouse): Chka, Choline kinase alpha (O54804; physiological direction left-to-right; by similarity); Chkb, Choline/ethanolamine kinase (O55229; physiological direction left-to-right; by similarity)
- Rattus norvegicus (Rat): Chkb, Choline/ethanolamine kinase (O54783; physiological direction left-to-right; by similarity); Chka, Choline kinase alpha (Q01134; physiological direction left-to-right; by similarity)
- Schizosaccharomyces pombe (strain 972 / ATCC 24843) (Fission yeast): SPAC13G7.12c, Choline kinase (Q10276; physiological direction left-to-right; by similarity)

Literature: PMID:19915674, PMID:14960577, PMID:2152925, PMID:12758145, PMID:2829723, PMID:4572730, PMID:10329685
